Organism: Homo sapiens

Regulation collected from pathway and interaction resources:
- E2F1 (Transcription factor E2F1) induces transcription of [this gene product] [TransmiR; PMID 25341426]
- HIF1A (Hypoxia-inducible factor 1-alpha) induces transcription of [this gene product] [TransmiR; PMID 24767210]

Target: hsa-miR-452
Identifier: MIMAT0001635